Relations of Homo sapiens ARHGAP1 in Comparative Toxicogenomics Database, through Pathway Commons
Pathway Commons computed the links between genes from records about chemicals. Many just mean that two genes share a chemical or a treatment in the cited papers.

ARHGAP1 has its expression controlled by FGF2 [PMID 37664457].
ARHGAP1 has its state changed by ABCB1 [PMID 25728017, 28903495]; ALAD [PMID 16341691, 19515364, 20510440, 28903495, 30025905, 30081045]; ALDH2 [PMID 28212632, 28903495]; BACH1 [PMID 28903495, 36096218]; GCLM [PMID 25728017, 28903495]; GSTT1 [PMID 25728017, 28903495]; HECTD4 [PMID 28212632, 28903495]; MT2A [PMID 22005883, 28903495]; MYL2 [PMID 28212632, 28903495]; SLC11A2 [PMID 25483413, 28903495]; SLC4A7 [PMID 17687451, 28903495]; STIM1 [PMID 24953315, 28903495]; TRPC1 [PMID 24953315, 28903495]; VDR [PMID 19515364, 20692022, 23433214, 28903495].
ARHGAP1 is affected by (Z)-3-butylidenephthalide [PMID 23770345]; 17beta-hydroxy-17-methylestra-4,9,11-trien-3-one [PMID 17152098]; 2-amino-14,16-dimethyloctadecan-3-ol [PMID 32044396]; 2-methylcholine [PMID 21179406]; 4,4'-sulfonyldiphenol [PMID 34186270]; Aflatoxin B2 alpha [PMID 30157460]; Arsenic Trioxide [PMID 25419056]; Bisphenol B [PMID 34186270]; FR900359 [PMID 37730182]; N(alpha)-methyl-L-tryptophan [PMID 31054353]; aflatoxin B1 [PMID 30157460]; aristolochic acid A [PMID 33212167]; benzo[a]pyrene [PMID 30157460]; bis(2-ethylhexyl) phthalate [PMID 31163220]; bisphenol A [PMID 37567409]; bisphenol F [PMID 34186270]; bortezomib [PMID 20977926]; butanal [PMID 26079696]; cadmium atom [PMID 35301059]; caffeine [PMID 35688186]; cisplatin [PMID 27594783]; cobalt dichloride [PMID 19376846]; copper(II) sulfate [PMID 19549813]; coumarin [PMID 35688186]; dicrotophos [PMID 28302478].
ARHGAP1 is affected by diethylstilbestrol [PMID 36621641]; doxorubicin [PMID 29803840]; ivermectin [PMID 32959892]; lead(0) [PMID 28903495]; methotrexate [PMID 24449571]; nickel atom [PMID 23195993]; paracetamol [PMID 21420995]; sodium arsenite [PMID 21925251, 30528433]; tetrahydropalmatine [PMID 20109541]; valproic acid [PMID 25979313].